Kinetic measurements of one enzymatic reaction
Enterococcus faecalis: D-alanine---D-alanine ligase (EC 6.3.2.4). Source: ENZYMATIC SYNTHESIS OF ANALOGS OF THE CELL-WALL PRECURSOR. I. KINETICS AND SPECIFICITY OF URIDINE DIPHOSPHO-N-ACETYLMURAMYL-L-ALANYL-D-GLUTAMYL-L-LYSINE:D-ALANYL-D-ALANINE LIGASE (ADENOSINE DIPHOSPHATE) FROM STREPTOCOCCUS FAECALIS R (PMID 14285229).
  - forward direction; rate law Michaelis-Menten; pH 7.6, 37 °C; Km(D-Alanyl-D-2-aminobutyrate) 0.00076 M, concentration(unknown compound) 0.0047 mg/ml, concentration(ATP) 0.001 M, concentration(D-Alanyl-D-2-aminobutyrate) 7e-05 to 0.0013 M, concentration(UDP-N-acetylmuramoyl-L-alanyl-D-glutamyl-L-lysine) 0.0001 M
  - forward direction; inhibited by D-Alanyl-D-alanine; rate law Competitive inhibition; pH 7.6, 37 °C; Km(D-Alanyl-D-alanine) 0.00016 M, concentration(UDP-N-acetylmuramoyl-L-alanyl-D-glutamyl-L-lysine) 0.0001 M, concentration(ATP) 0.001 M, Km(D-Alanyl-D-2-aminobutyrate) 0.00088 M

Reaction: ATP + UDP-N-acetylmuramoyl-L-alanyl-D-glutamyl-L-lysine + D-Alanyl-D-2-aminobutyrate <-> ADP + Phosphate + UDP-N-acetylmuramoyl-L-alanyl-D-glutamyl-L-lysyl-D-alanyl-D-2-aminobutyrate (SABIO-RK)